MNXR143275: Phosphatidylglycerophosphate phosphohydrolase

Reaction: Phosphatidylglycerol B subtils (MNXM163555) + 100 phosphate (MNXM9) = Phosphatidylglycerophosphate B subtilis (MNXM165072) + 100 H2O (WATER)
Not balanced or not checked.

The same reaction in each source database:
- BiGG PGPPH_BS (Phosphatidylglycerophosphate phosphohydrolase): Phosphate + 0.01 Phosphatidylglycerol  B subtils  C3736H7272O1000P100 = H2O H2O + 0.01 Phosphatidylglycerophosphate  B subtilis  C3736H7172O1300P200
